DtxR - Clostridia-3
Clostridia-3, RegPrecise 3

Biological process: Metal homeostasis
Effector: New effector
Regulator family: DtxR
Regulator type: Transcription factor
Regulation mode: repressor
Genomes: Dorea formicigenerans ATCC 27755 (3 genes); Dorea longicatena DSM 13814 (6 genes); Clostridium scindens ATCC 35704 (12 genes); Clostridium nexile DSM 1787 (12 genes)
Most common sites: GGTTAGATTAAGCTAACC, GGTTAGAACACTCTAACC, GGTTAGTTATAACTAACC, GGTTAGTTATTGCTAATC, GGTTAGTTTTAGCTAACC, GGTTAGTTTTTTCTAACT

Regulated gene orthologs, most conserved first:
- COG1132 (ABC-type multidrug transport system, ATPase and permease components): 4 of 4 genomes (DORFOR_03080, DORLON_00212, CLOSCI_02594, CLONEX_00480)
- COG2274 (ABC-type bacteriocin/lantibiotic exporters, contain an N-terminal double-glycine peptidase domain): 4 of 4 genomes (DORFOR_03079, DORLON_00213, CLOSCI_02595, CLONEX_00479)
- dtxR (Putative metal-dependent transcriptional regulator, DtxR family): 4 of 4 genomes (DORFOR_03078, DORLON_00214, CLOSCI_02596, CLONEX_00478)
- PF09605 (Hypothetical bacterial integral membrane protein (Trep_Strep)): 3 of 4 genomes (DORLON_00209, CLOSCI_02591, CLONEX_00483)
- COG0619 (ABC-type cobalt transport system, permease component CbiQ and related transporters): 3 of 4 genomes (DORLON_00210, CLOSCI_02592, CLONEX_00482)
- COG1123 (ATPase components of various ABC-type transport systems, contain duplicated ATPase): 3 of 4 genomes (DORLON_00211, CLOSCI_02593, CLONEX_00481)
